Pyruvate metabolism

Organism: Neospora caninum Liverpool
Source: Library of Apicomplexan Metabolic Pathways (LAMP)

Enzymes:
- Acetoacetyl-CoA reductase; EC Number: 1.1.1.36; Gene id: NCLIV_026580
- Malate dehydrogenase; EC Number: 1.1.1.37; Gene id: NCLIV_011120
- Pyruvate dehydrogenase E1 beta subunit (part of pyruvate dehydrogenase complex); EC Number: 1.2.4.1; Gene id: NCLIV_034990
- Pyruvate dehydrogenase E1 alpha subunit (part of pyruvate dehydrogenase complex); EC Number: 1.2.4.1; Gene id: NCLIV_062940
- Alanine dehydrogenase; EC Number: 1.4.1.1; Gene id: NCLIV_021470
- Alanine dehydrogenase; EC Number: 1.4.1.1; Gene id: NCLIV_021480
- Alanine dehydrogenase; EC Number: 1.4.1.1; Gene id: NCLIV_058000
- Dihydrolipoyl dehydrogenase (part of pyruvate dehydrogenase complex); EC Number: 1.8.1.4; Gene id: NCLIV_070190
- Dihydrolipoamide S-acetyltransferase (part of pyruvate dehydrogenase complex); EC Number: 2.3.1.12; Gene id: NCLIV_044290
- Peptide a-N-acetyltransferase; EC Number: 2.3.1.88; Gene id: NCLIV_042130
- Peptide a-N-acetyltransferase; EC Number: 2.3.1.88; Gene id: NCLIV_060850
- Acetyl-CoA C-acetyltransferase; EC Number: 2.3.1.9; Gene id: NCLIV_069850
- Aspartate transaminase; EC Number: 2.6.1.1; Gene id: NCLIV_064760
- Alanine transaminase; EC Number: 2.6.1.2; Gene id: NCLIV_024040
- Pyruvate kinase; EC Number: 2.7.1.40; Gene id: NCLIV_009420
- Pyruvate kinase; EC Number: 2.7.1.40; Gene id: NCLIV_015200
- PEP carboxykinase; EC Number: 4.1.1.49; Gene id: NCLIV_041900
- PEP carboxykinase; EC Number: 4.1.1.49; Gene id: NCLIV_042160
- Carbonic anhydrase; EC Number: 4.2.1.1; Gene id: NCLIV_006180
- Carbonic anhydrase; EC Number: 4.2.1.1; Gene id: NCLIV_026960
- Acetate-CoA ligase/Acetyl-CoA synthetase; EC Number: 6.2.1.1; 6.2.1.13; Gene id: NCLIV_032540
- Acetate-CoA ligase/Acetyl-CoA synthetase; EC Number: 6.2.1.1; 6.2.1.13; Gene id: NCLIV_039400
- Pyruvate carboxylase; EC Number: 6.4.1.1; Gene id: NCLIV_028990
- PEP/Pi tranlocator; EC Number: none; Gene id: NCLIV_026210
- Acetyl-CoA transporter; EC Number: none; Gene id: NCLIV_060190

The pyruvate metabolism pathway for Neospora caninum is same as the pathway for Toxoplasma gondii. The pathway of pyruvate metabolism in T. gondii and N. caninum has four separate components, of which the first three are present in Plasmodium falciparum.
- Pyruvate oxidation into acetyl-CoA – There are two isoforms of the enzyme pyruvate kinase in P. falciparum, T. gondii and N. caninum, one of which targets to apicoplast. In addition, the phosphoenolpyruvate/phosphate transporter is also localised to apicoplast membrane, which transports PEP to apicoplast. The pyruvate dehydrogenase complex is also present in apicoplast suggesting that oxidation of pyruvate to acetyl-CoA takes place in apicoplast [1].
- Anaplerotic (filling up) reactions – As the intermediates of citrate cycle are used up in biosynthetic reactions, oxaloacetate will be used up and need to be replenished. The enzymes PEP carboxykinase (Toxoplasma, Neospora and Plasmodium), PEP carboxylase (Plasmodium) and pyruvate carboxylase (Toxoplasma and Neospora) catalyse synthesis of oxaloacetate. Of these, the first two do not require energy source as they break energy rich phosphoenolpyruvate, whereas last enzyme require energy in the form of ATP. The enzymes aspartate transaminase and malate dehydrogenase present in Plasmodium, Neospora and Toxoplasma can convert oxaloacetate into 2-oxoglutarate and malate respectively which are intermediates of citrate cycle.
- Acetyl-CoA synthase and acetyltransferases - Acetyl-CoA synthase, acetate-CoA ligase, acetyl-CoA C-acetyltransferase, acetoacetyl-CoA reductase and peptide alpha-N-acetyltransferase are the other enzymes of this pathway present in both Coccidia and Plasmodium species.
- Alanine synthesis – The enzymes alanine dehydrogenase and alanine transaminase which catalyse alanine biosynthesis from pyruvate in a single step are present in T. gondii and N. caninum. It is a metabolic capability unique to these Coccidians and absent in other apicomplexans. The only difference between T. gondii and N. caninum in this branch of the pathway is the copy number variation of alanine dehydrogenase enzyme (2 in T. gondii and 3 in N. caninum).

Sources and fates of metabolites:
- substrate Phosphoenolpyruvate, from Glycolysis
- product Malate, used in Host
- substrate Pyruvate, from Glycolysis
- product 2-oxoglutarate, used in Tricarboxylic acid (TCA) cycle, Glutamate metabolism
- substrate L-Glutamate, from Glutamate metabolism
- product Aspartate, used in Aspartate and asparagin metabolism
- substrate Acetyl-CoA, from Tricarboxylic acid (TCA) cycle, Fatty acid recycling and degradation, Leucine, isoleucine and valine metabolism
- product Acetyl-CoA, used in Fatty acid elongation in the cytosol, Fatty acid elongation in the ER, Fatty acid biosynthesis in the Apicoplast
